Reaction: ATP:tropomyosin O-phosphotransferase
KEGG reaction R02980

[Equation]
ATP + Tropomyosin <=> ADP + O-Phosphotropomyosin

[Compounds]
* ATP (C00002, C10H16N5O13P3)
* ADP (C00008, C10H15N5O10P2)
* Tropomyosin (C00839, C4H6N2O3R2)
* O-Phosphotropomyosin (C03016, C4H7N2O6PR2)

[Substrate-product pairs]
* ATP / ADP (RC00002)
* Tropomyosin / O-Phosphotropomyosin (RC00017)

[Enzymes]
* 2.7.1.133 Deleted entry (EC 2.7.11.28)
